Intracellular mechanisms underlying Wnt-induced axon guidance
Sonic hedgehog and Wnt: antagonists in morphogenesis but collaborators in axon guidance. Evelyn C. Avilés, et al. Front Cell Neurosci. 2013;7:86. PMC3677135, F8

Intracellular mechanisms underlying Wnt-induced axon guidance. (A) Wnts promote commissural axon attraction via the activation of the PI3K-atypical PKCζ signaling and the PCP pathway. The PCP pathway is inhibited through the Dvl-dependent phosphorylation of Fz3, which as a result remains in the plasma membrane. The local expression of Vangl2 in the filopodia of the growth cone prevents the Dvl-induced phosphorylation of Fz3 upon binding of Wnt5a and results in the internalization of Fzd3 and the activation of the PCP pathway. (B) Wnt5a repels cortical axons by binding to both Fz and Ryk receptors, which allow the entrance of calcium via the TRP channels. Activation of Ryk alone results in axon growth promotion, whereas co-activation of Ryk and Fz is required for axon repulsion.

Text mining of the figure suggests these Homo sapiens genes: WNT5A, CELSR3, RYK
